D-alanine biosynthesis in Listeria monocytogenes serotype 4b (strain CLIP80459)

Class: Amino-acid biosynthesis

Sub-pathway: D-alanine from L-alanine
Step 1 of 1: Alanine racemase, gene alr (Lm4b_00904), UniProt C1L1F6, EC 5.1.1.1
  L-alanine = D-alanine [RHEA:20249]
  Cofactors: pyridoxal 5'-phosphate
  Function: Catalyzes the interconversion of L-alanine and D-alanine. May also act on other amino acids.
  Evidence for the pathway: by sequence model
